DMBT1: innate immunity interactions
Curated in InnateDB. Organism: Homo sapiens.

- SFTPD physically interacts with DMBT1 (physical interaction). pull down, PMID 10101009; pull down, PMID 9153228; solid phase assay, PMID 9153228